# lrhA regulon

Organism: Escherichia coli str. K-12 substr. MG1655
Source: Abasy Atlas

Activated targets (3):
- lrhA (b2289), LrhA DNA-binding transcriptional dual regulator: strong evidence
- fimE (b4313), regulator for fimA: strong evidence
- leuO (b0076), LeuO DNA-binding transcriptional dual regulator: strong evidence

Repressed targets (2):
- flhC (b1891), FlhC: strong evidence
- flhD (b1892), FlhD: strong evidence

Regulator gene: b2289, DNA-binding transcriptional dual regulator LrhA
